pdgf signaling pathway

Organism: Homo sapiens
Source: BioCarta (as imported by the Pathway Interaction Database) pdgfpathway

Steps (the source gives no order; links and order are inferred where one step's product is used by another):

1. Complex assembly
Inputs: 2 PDGF-alpha (PDGFA) [extracellular region] + 2 PDGF R (PDGFRA)
Outputs: PDGF/PDGF/PDGF R/PDGF R
Where:
  PDGF/PDGF/PDGF R/PDGF R = complex of 2 PDGF-alpha (PDGFA), 2 PDGF R (PDGFRA)
Followed by: step 31, step 2, step 3, step 17, step 25

2.
Inputs: RASGAP (RASA1)
Outputs: RASGAP (RASA1) {active}
Catalyst: PDGF/PDGF/PDGF R/PDGF R
Followed by: step 5

3.
Inputs: SHC/GRB2/SOS-1
Outputs: SHC/GRB2/SOS-1 {active}
Catalyst: PDGF/PDGF/PDGF R/PDGF R
Where:
  SHC/GRB2/SOS-1 = complex of GRB2, SHC (SHC1), Sos1
  SHC/GRB2/SOS-1 {active} = complex of GRB2, SHC (SHC1), Sos1
Followed by: step 4

4.
Inputs: RAS (HRAS) + gtp
Outputs: RAS (HRAS) {active} + guanosine diphosphate
Catalyst: SHC/GRB2/SOS-1 {active}
Followed by: step 5, step 6, step 8

5.
Inputs: RAS (HRAS) {active} + gtp
Outputs: RAS (HRAS) + guanosine diphosphate
Catalyst: RASGAP (RASA1) {active}
Followed by: step 4

6.
Inputs: RAF1
Outputs: RAF1 {active}
Catalyst: RAS (HRAS) {active}
Followed by: step 7

7.
Inputs: MEK1 (MAP2K1)
Outputs: MEK1 (MAP2K1) {active}
Catalyst: RAF1 {active}
Followed by: step 10

8.
Inputs: MEKK1 (MAP3K1)
Outputs: MEKK1 (MAP3K1) {active}
Catalyst: RAS (HRAS) {active}
Followed by: step 14, step 9

9.
Inputs: MEK1 (MAP2K1)
Outputs: MEK1 (MAP2K1) {active}
Catalyst: MEKK1 (MAP3K1) {active}
Followed by: step 10

10.
Inputs: ERK1 (MAPK3)
Outputs: ERK1 (MAPK3) {active} [cytoplasm]
Catalyst: MEK1 (MAP2K1) {active}
Followed by: step 11

11. Transport
Inputs: ERK1 (MAPK3) {active} [cytoplasm]
Outputs: ERK1 (MAPK3) {active} [nucleus]
Followed by: step 12, step 13

12.
Inputs: ELK-1 (ELK1)
Outputs: ELK-1 (ELK1) {active}
Compartment: nucleus
Catalyst: ERK1 (MAPK3) {active}
Followed by: step 22, step 33

13.
Inputs: c-JUN
Outputs: c-JUN {active}
Compartment: nucleus
Catalyst: ERK1 (MAPK3) {active}
Followed by: step 23

14.
Inputs: MKK4 (MAP2K4)
Outputs: MKK4 (MAP2K4) {active}
Catalyst: MEKK1 (MAP3K1) {active}
Followed by: step 15

15.
Inputs: JNK (MAPK8)
Outputs: JNK (MAPK8) {active}
Catalyst: MKK4 (MAP2K4) {active}
Followed by: step 16

16.
Inputs: c-JUN
Outputs: c-JUN {active}
Compartment: nucleus
Catalyst: JNK (MAPK8) {active}
Inhibited by: CK-II (CSNK2A1)
Followed by: step 23

17.
Inputs: PLC-gamma (PLCG1)
Outputs: PLC-gamma (PLCG1) {active}
Catalyst: PDGF/PDGF/PDGF R/PDGF R
Followed by: step 18

18.
Inputs: PIP2
Outputs: IP3 + DAG
Catalyst: PLC-gamma (PLCG1) {active}
Followed by: step 20, step 19

19. Gene expression
Product: calcium
Compartment: cytoplasm
Positive regulators: IP3
Followed by: step 20

20.
Inputs: PKC
Outputs: PKC {active}
Catalyst: calcium [cytoplasm] | DAG
Where:
  PKC = any of PKC-alpha (PRKCA), PKC-beta (PRKCB)
  PKC {active} = any of PKC-alpha (PRKCA), PKC-beta (PRKCB)
Followed by: step 21

21.
Inputs: ELK-1 (ELK1)
Outputs: ELK-1 (ELK1) {active}
Compartment: nucleus
Catalyst: PKC {active}
Followed by: step 22, step 33

22.
Inputs: c-FOS
Outputs: c-FOS {active}
Compartment: nucleus
Catalyst: ELK-1 (ELK1) {active}
Followed by: step 23

23. Complex assembly
Inputs: c-FOS {active} + c-JUN {active}
Outputs: AP-1 {active}
Compartment: nucleus
Where:
  AP-1 {active} = complex of c-FOS, c-JUN
Followed by: step 24

24. Gene expression
Product: c-FOS
Positive regulators: AP-1 {active} [nucleus]

25.
Inputs: JAK1
Outputs: JAK1 {active}
Catalyst: PDGF/PDGF/PDGF R/PDGF R
Followed by: step 26, step 27

26.
Inputs: STAT3
Outputs: STAT3 {active}
Catalyst: JAK1 {active}
Followed by: step 28

27.
Inputs: STAT1
Outputs: STAT1 {active}
Catalyst: JAK1 {active}
Followed by: step 28

28. Complex assembly
Inputs: STAT3 {active} + STAT1 {active}
Outputs: STAT1/STAT3 {active} [cytoplasm]
Where:
  STAT1/STAT3 {active} = complex of STAT3, STAT1
Followed by: step 29

29. Transport
Inputs: STAT1/STAT3 {active} [cytoplasm]
Outputs: STAT1/STAT3 {active} [nucleus]
Followed by: step 30

30. Gene expression
Positive regulators: STAT1/STAT3 {active} [nucleus]

31.
Inputs: PI3K
Outputs: PI3K {active}
Catalyst: PDGF/PDGF/PDGF R/PDGF R
Where:
  PI3K = complex of PI3K regulatory subunit polypeptide 1 (PIK3R1), phosphatidylinositol-4,5-bisphosphate 3-kinase (PIK3CA)
  PI3K {active} = complex of PI3K regulatory subunit polypeptide 1 (PIK3R1), phosphatidylinositol-4,5-bisphosphate 3-kinase (PIK3CA)

32.
Inputs: SRF
Outputs: SRF {active}
Compartment: nucleus
Catalyst: CK-II (CSNK2A1)
Followed by: step 33

33. Complex assembly
Inputs: 2 SRF {active} + ELK-1 (ELK1) {active}
Outputs: ELK-1/SRF/SRF {active}
Compartment: nucleus
Where:
  ELK-1/SRF/SRF {active} = complex of 2 SRF, ELK-1 (ELK1)
Followed by: step 34

34. Gene expression
Positive regulators: ELK-1/SRF/SRF {active} [nucleus]

Genes (26): CSNK2A1, ELK1, FOS, GRB2, HRAS, JAK1, JUN, MAP2K1, MAP2K4, MAP3K1, MAPK3, MAPK8, PDGFA, PDGFRA, PIK3CA, PIK3R1, PLCG1, PRKCA, PRKCB, RAF1, RASA1, SHC1, SOS1, SRF, STAT1, STAT3